A KEGG reference pathway (all organisms) (part 3 of 3)

Reaction sequence 23
Step 1: Phosphoenolpyruvate => Oxaloacetate. Reaction R00345 (ppc), as in step 3 of reaction sequence 3.
Step 2: Oxaloacetate <=> (S)-Malate. Reaction R00343: (S)-Malate + NADP+ <=> Oxaloacetate + NADPH + H+ [EC 1.1.1.299, 1.1.1.82]. Catalysed by malate dehydrogenase (NADP+) (K00051).
Step 3: (S)-Malate <=> Pyruvate + CO2. Reaction R00216: (S)-Malate + NADP+ <=> Pyruvate + CO2 + NADPH + H+ [EC 1.1.1.40]. Catalysed by malate dehydrogenase (oxaloacetate-decarboxylating)(NADP+) (maeB, K00029).
Step 4: Pyruvate => Phosphoenolpyruvate. Reaction R00206 (ppdK), as in step 2 of reaction sequence 6.

Reaction sequence 24
Step 1: Reaction R03425: Glycine + Lipoylprotein <=> [Protein]-S8-aminomethyldihydrolipoyllysine + CO2 [EC 1.4.4.2]. Catalysed by glycine cleavage system P protein (glycine dehydrogenase) (GLDC, gcvP, K00281); glycine cleavage system P protein (glycine dehydrogenase) subunit 1 (gcvPA, K00282); glycine cleavage system P protein (glycine dehydrogenase) subunit 2 (gcvPB, K00283).
Step 2: Reaction R04125: [Protein]-S8-aminomethyldihydrolipoyllysine + Tetrahydrofolate <=> Dihydrolipoylprotein + 5,10-Methylenetetrahydrofolate + Ammonia [EC 2.1.2.10]. Catalysed by glycine cleavage system T protein (aminomethyltransferase) (gcvT, AMT, K00605).
Step 3: Dihydrolipoylprotein => Lipoylprotein. Reaction R03815: Dihydrolipoylprotein + NAD+ <=> Lipoylprotein + NADH + H+ [EC 1.8.1.4]. Catalysed by dihydrolipoyl dehydrogenase (DLD, lpd, K00382).
Step 4: From the substrate of step 2: Glycine + Tetrahydrofolate => Ammonia + 5,10-Methylenetetrahydrofolate. Reaction R01221 (GLDC, gcvPA, gcvPB, DLD, gcvT, gcvH), as in step 10 of reaction sequence 8.

Reaction sequence 25
Step 1: 3-Phospho-D-glycerate => 3-Phosphonooxypyruvate. Reaction R01513: 3-Phospho-D-glycerate + NAD+ <=> 3-Phosphonooxypyruvate + NADH + H+ [EC 1.1.1.95]. Catalysed by D-3-phosphoglycerate dehydrogenase / 2-oxoglutarate reductase (serA, PHGDH, K00058).
Step 2: 3-Phosphonooxypyruvate => O-Phospho-L-serine. Reaction R04173: O-Phospho-L-serine + 2-Oxoglutarate <=> 3-Phosphonooxypyruvate + L-Glutamate [EC 2.6.1.52]. Catalysed by phosphoserine aminotransferase (serC, PSAT1, K00831); phosphoserine transaminase (K28205).
Step 3: O-Phospho-L-serine => L-Serine. Reaction R00582: O-Phospho-L-serine + H2O <=> L-Serine + Orthophosphate [EC 3.1.3.3]. Catalysed by phosphoserine phosphatase (serB, PSPH, K01079); phosphoserine / homoserine phosphotransferase (thrH, K02203); phosphoserine phosphatase (psp, K22305); phosphoserine phosphatase (ysaA, K25528).

Reaction sequence 26
Step 1: Methanol => 2-(Methylthio)ethanesulfonate. Reaction R09098: Methanol + Coenzyme M <=> 2-(Methylthio)ethanesulfonate + H2O [EC 2.1.1.246, 2.1.1.90]. Catalysed by methanol---5-hydroxybenzimidazolylcobamide Co-methyltransferase (mtaB, K04480); [methyl-Co(III) methanol/glycine betaine-specific corrinoid protein]:coenzyme M methyltransferase (mtaA, K14080); methanol corrinoid protein (mtaC, K14081).
Step 2: 2-(Methylthio)ethanesulfonate + Coenzyme B => Methane + Coenzyme M 7-mercaptoheptanoylthreonine-phosphate heterodisulfide. Reaction R04541 (mcrA, mcrB, mcrG), as in step 7 of reaction sequence 12.
Step 3: Coenzyme M 7-mercaptoheptanoylthreonine-phosphate heterodisulfide => Coenzyme B. Reaction R11931 (hdrA2, hdrB2, hdrC2, hdrA1, hdrB1, hdrC1), as in step 8 of reaction sequence 12. Alternatively: Reaction R04540 (hdrD, hdrE), as in step 8 of reaction sequence 12. Alternatively: Reaction R11928 (hdrA2, hdrB2, hdrC2), as in step 8 of reaction sequence 12. Alternatively: Reaction R11943 (hdrA2, hdrB2, hdrC2, mvhA, mvhD, mvhG), as in step 8 of reaction sequence 12. Alternatively: Reaction R11944 (fdhB, hdrA2, hdrB2, hdrC2, mvhD, fdhA), as in step 8 of reaction sequence 12.

Reaction sequence 27
Step 1: Oxaloacetate + Acetyl-CoA <=> Citrate. Reaction R00351: Citrate + CoA <=> Acetyl-CoA + H2O + Oxaloacetate [EC 2.3.3.1, 2.3.3.16, 2.3.3.3, 2.3.3.5]. Catalysed by citrate synthase (CS, gltA, K01647); 2-methylcitrate synthase (prpC, K01659); citrate (Re)-synthase (K05942).
Step 2: Citrate => Isocitrate. Reaction R01325 (ACO, acnB, acnA), as in step 11 of reaction sequence 6. Then: Reaction R01900 (ACO, acnB, acnA), as in step 10 of reaction sequence 6. Alternatively: Reaction R01324: Citrate <=> Isocitrate [EC 4.2.1.3]. Catalysed by aconitate hydratase (ACO, K01681); aconitate hydratase 2 / 2-methylisocitrate dehydratase (acnB, K01682); aconitate hydratase A / 2-methylisocitrate dehydratase (acnA, K27802).
Step 3: Isocitrate => 2-Oxoglutarate. Reaction R01899: Isocitrate + NADP+ <=> Oxalosuccinate + NADPH + H+ [EC 1.1.1.42]. Catalysed by isocitrate dehydrogenase (IDH1, IDH2, K00031). Then: Reaction R00268: Oxalosuccinate <=> 2-Oxoglutarate + CO2 [EC 1.1.1.42]. Catalysed by isocitrate dehydrogenase (IDH1, IDH2, K00031). Alternatively: Reaction R00267 (IDH1), as in step 9 of reaction sequence 6. Alternatively: Reaction R00709: Isocitrate + NAD+ <=> 2-Oxoglutarate + CO2 + NADH + H+ [EC 1.1.1.286, 1.1.1.41]. Catalysed by isocitrate dehydrogenase (NAD+) (IDH3, K00030).

Reaction sequence 28
Step 1: L-Serine => O-Acetyl-L-serine. Reaction R00586: L-Serine + Acetyl-CoA <=> O-Acetyl-L-serine + CoA [EC 2.3.1.30]. Catalysed by serine O-acetyltransferase (cysE, K00640); serine O-acetyltransferase (cysE, K23304).
Step 2: O-Acetyl-L-serine + Hydrogen sulfide => L-Cysteine. Reaction R00897: O-Acetyl-L-serine + Hydrogen sulfide <=> L-Cysteine + Acetate [EC 2.5.1.47, 2.5.1.65]. Catalysed by cysteine synthase (cysK, K01738); L-3-cyanoalanine synthase/ cysteine synthase (ATCYSC1, K13034); O-acetylhomoserine/O-acetylserine sulfhydrylase (MET17, K17069).

Reaction sequence 29
Step 1: CO2 <=> CO. Reaction R07157 (cdhA, cdhB, cooF, cooS), as in step 1 of reaction sequence 14.
Step 2: CO => Acetyl-CoA. Reaction R09096 (cdhC, cdhD, cdhE), as in step 3 of reaction sequence 13. Alternatively: Reaction R10219: Acetyl-CoA + Tetrahydrosarcinapterin <=> CoA + 5-Methyl-H4SPT + CO. Catalysed by acetyl-CoA decarbonylase/synthase, CODH/ACS complex subunit beta (cdhC, K00193); acetyl-CoA decarbonylase/synthase, CODH/ACS complex subunit delta (cdhD, acsD, K00194); acetyl-CoA decarbonylase/synthase, CODH/ACS complex subunit gamma (cdhE, acsC, K00197).

Reaction sequence 30
Step 1: Methane => Methanol. Reaction R01142: Methane + Oxygen + NADH + H+ <=> Methanol + NAD+ + H2O [EC 1.14.13.25]. Catalysed by methane monooxygenase component A alpha chain (mmoX, K16157); methane monooxygenase component A beta chain (mmoY, K16158); methane monooxygenase component A gamma chain (mmoZ, K16159); methane monooxygenase regulatory protein B (mmoB, K16160); methane monooxygenase component C (mmoC, K16161); methane monooxygenase component D (mmoD, K16162). Alternatively: Reaction R09518: Methane + Hydroquinone + Oxygen <=> Methanol + Quinone + H2O [EC 1.14.18.3]. Catalysed by methane monooxygenase subunit A (pmoA, K10944); methane/ammonia monooxygenase subunit B (pmoB-amoB, K10945); methane/ammonia monooxygenase subunit C (pmoC-amoC, K10946).
Step 2: Methanol => Formaldehyde. Reaction R01146: Methanol + 2 Ferricytochrome cL <=> Formaldehyde + 2 Ferrocytochrome cL + 2 H+ [EC 1.1.2.10, 1.1.2.7]. Catalysed by methanol dehydrogenase (cytochrome c) subunit 1 (mdh1, mxaF, K14028); methanol dehydrogenase (cytochrome c) subunit 2 (mdh2, mxaI, K14029); lanthanide-dependent methanol dehydrogenase (xoxF, K23995).

Reaction sequence 31
Step 1: D-Ribose 5-phosphate <=> 5-Phospho-alpha-D-ribose 1-diphosphate. Reaction R01049: ATP + D-Ribose 5-phosphate <=> AMP + 5-Phospho-alpha-D-ribose 1-diphosphate [EC 2.7.6.1]. Catalysed by ribose-phosphate pyrophosphokinase (PRPS, prsA, K00948).

Reaction sequence 32
Step 1: Oxaloacetate + Acetyl-CoA <=> Citrate. Reaction R00351 (CS, prpC, citrate (Re)-synthase), as in step 1 of reaction sequence 27.
Step 2: Citrate => cis-Aconitate. Reaction R01325 (ACO, acnB, acnA), as in step 11 of reaction sequence 6.
Step 3: cis-Aconitate => Isocitrate. Reaction R01900 (ACO, acnB, acnA), as in step 10 of reaction sequence 6.
Step 4: Isocitrate => Oxalosuccinate. Reaction R01899 (IDH1), as in step 3 of reaction sequence 27.
Step 5: Oxalosuccinate => 2-Oxoglutarate. Reaction R00268 (IDH1), as in step 3 of reaction sequence 27.
Step 6: 2-Oxoglutarate <=> L-Glutamate. Reaction R00248: L-Glutamate + NADP+ + H2O <=> 2-Oxoglutarate + Ammonia + NADPH + H+ [EC 1.4.1.13, 1.4.1.3, 1.4.1.4]. Catalysed by glutamate dehydrogenase (NAD(P)+) (GLUD1_2, gdhA, K00261).
Step 7: L-Glutamate => L-threo-3-Methylaspartate. Reaction R00262: L-threo-3-Methylaspartate <=> L-Glutamate [EC 5.4.99.1]. Catalysed by methylaspartate mutase sigma subunit (glmS, mutS, K01846); methylaspartate mutase epsilon subunit (glmE, mutE, K19268).
Step 8: L-threo-3-Methylaspartate => Mesaconate. Reaction R03696: L-threo-3-Methylaspartate <=> Mesaconate + Ammonia [EC 4.3.1.2]. Catalysed by methylaspartate ammonia-lyase (mal, K04835).
Step 9: Mesaconate => 2-Methylfumaryl-CoA. Reaction R10904: Succinyl-CoA + Mesaconate <=> Succinate + 2-Methylfumaryl-CoA [EC 2.8.3.26]. Catalysed by succinyl-CoA:mesaconate CoA transferase (mct, K19280).
Step 10: 2-Methylfumaryl-CoA <=> L-erythro-3-Methylmalyl-CoA. Reaction R05076 (mch), as in step 16 of reaction sequence 1.
Step 11: L-erythro-3-Methylmalyl-CoA <=> Glyoxylate. Reaction R00934 (mcl), as in step 15 of reaction sequence 1.
Step 12: Glyoxylate + Acetyl-CoA <=> L-Malyl-CoA. Reaction R00473 (mcl, aceB), as in step 14 of reaction sequence 1.
Step 13: L-Malyl-CoA => (S)-Malate. Reaction R10612 (mcl2, aceB), as in step 11 of reaction sequence 4.
Step 14: (S)-Malate <=> Oxaloacetate. Reaction R00342 (mdh, MDH1, MDH2), as in step 4 of reaction sequence 3.

Reaction sequence 33
Step 1: Acetyl-CoA + Oxaloacetate <=> Citrate. Reaction R00351 (CS, prpC, citrate (Re)-synthase), as in step 1 of reaction sequence 27.
Step 2: Citrate => Isocitrate. Reaction R01325 (ACO, acnB, acnA), as in step 11 of reaction sequence 6. Then: Reaction R01900 (ACO, acnB, acnA), as in step 10 of reaction sequence 6. Alternatively: Reaction R01324 (ACO, acnB, acnA), as in step 2 of reaction sequence 27.
Step 3: Isocitrate => 2-Oxoglutarate. Reaction R01899 (IDH1), as in step 3 of reaction sequence 27. Then: Reaction R00268 (IDH1), as in step 3 of reaction sequence 27. Alternatively: Reaction R00267 (IDH1), as in step 9 of reaction sequence 6. Alternatively: Reaction R00709 (IDH3), as in step 3 of reaction sequence 27.
Step 4: 2-Oxoglutarate + Enzyme N6-(lipoyl)lysine => [Dihydrolipoyllysine-residue succinyltransferase] S-succinyldihydrolipoyllysine. Reaction R00621: 2-Oxoglutarate + Thiamin diphosphate <=> 3-Carboxy-1-hydroxypropyl-ThPP + CO2 [EC 1.2.4.2]. Catalysed by 2-oxoglutarate dehydrogenase E1 component (OGDH, sucA, K00164); multifunctional 2-oxoglutarate metabolism enzyme (kgd, K01616). Then: Reaction R03316: 3-Carboxy-1-hydroxypropyl-ThPP + Enzyme N6-(lipoyl)lysine <=> [Dihydrolipoyllysine-residue succinyltransferase] S-succinyldihydrolipoyllysine + Thiamin diphosphate [EC 1.2.4.2]. Catalysed by 2-oxoglutarate dehydrogenase E1 component (OGDH, sucA, K00164); multifunctional 2-oxoglutarate metabolism enzyme (kgd, K01616). Alternatively: Reaction R01700: 2-Oxoglutarate + Enzyme N6-(lipoyl)lysine <=> [Dihydrolipoyllysine-residue succinyltransferase] S-succinyldihydrolipoyllysine + CO2 [EC 1.2.4.2]. Catalysed by 2-oxoglutarate dehydrogenase E1 component (OGDH, sucA, K00164); multifunctional 2-oxoglutarate metabolism enzyme (kgd, K01616).
Step 5: [Dihydrolipoyllysine-residue succinyltransferase] S-succinyldihydrolipoyllysine => Succinyl-CoA + Enzyme N6-(dihydrolipoyl)lysine. Reaction R02570: Succinyl-CoA + Enzyme N6-(dihydrolipoyl)lysine <=> CoA + [Dihydrolipoyllysine-residue succinyltransferase] S-succinyldihydrolipoyllysine [EC 2.3.1.61]. Catalysed by 2-oxoglutarate dehydrogenase E2 component (dihydrolipoamide succinyltransferase) (DLST, sucB, K00658); multifunctional 2-oxoglutarate metabolism enzyme (kgd, K01616).
Step 6: Enzyme N6-(dihydrolipoyl)lysine => Enzyme N6-(lipoyl)lysine. Reaction R07618: Enzyme N6-(dihydrolipoyl)lysine + NAD+ <=> Enzyme N6-(lipoyl)lysine + NADH + H+ [EC 1.8.1.4]. Catalysed by dihydrolipoyl dehydrogenase (DLD, lpd, K00382).
  Alternative to steps 4-5: 2-Oxoglutarate <=> Succinyl-CoA. Reaction R01197 (korA, korB, korD, korC), as in step 8 of reaction sequence 6.
Step 7: Succinyl-CoA <=> Succinate. Reaction R00405 (sucD, sucC), as in step 7 of reaction sequence 3. Alternatively: Reaction R00432: GTP + Succinate + CoA <=> GDP + Orthophosphate + Succinyl-CoA [EC 6.2.1.4]. Catalysed by succinyl-CoA synthetase alpha subunit (LSC1, K01899); succinyl-CoA synthetase beta subunit (LSC2, K01900). Alternatively: Reaction R00727: ITP + Succinate + CoA <=> IDP + Orthophosphate + Succinyl-CoA [EC 6.2.1.4]. Catalysed by succinyl-CoA synthetase alpha subunit (LSC1, K01899); succinyl-CoA synthetase beta subunit (LSC2, K01900). Alternatively: Reaction R10343: Succinyl-CoA + Acetate <=> Acetyl-CoA + Succinate [EC 2.8.3.18]. Catalysed by succinyl-CoA:acetate CoA-transferase (aarC, cat1, K18118).
Step 8: Succinate <=> Fumarate. Reaction R02164 (SDHA, SDHB, SDHC, SDHD, sdhA, sdhB, sdhC, sdhD, frdA, frdB, frdC, frdD, SDH4), as in step 11 of reaction sequence 1.
Step 9: Fumarate <=> (S)-Malate. Reaction R01082 (fumA, fumB, fumC), as in step 12 of reaction sequence 1.
Step 10: (S)-Malate => Oxaloacetate. Reaction R00342 (mdh, MDH1, MDH2), as in step 4 of reaction sequence 3. Alternatively: Reaction R00361: (S)-Malate + Quinone <=> Oxaloacetate + Hydroquinone [EC 1.1.5.4]. Catalysed by malate dehydrogenase (quinone) (mqo, K00116).

Reaction sequence 34
Step 1: Oxaloacetate + Propanoyl-CoA <=> 2-Methylcitrate. Reaction R00931: 2-Methylcitrate + CoA <=> Propanoyl-CoA + Oxaloacetate + H2O [EC 2.3.3.5]. Catalysed by 2-methylcitrate synthase (prpC, K01659).
Step 2: 2-Methylcitrate => 2-Methyl-trans-aconitate. Reaction R11263: 2-Methylcitrate <=> 2-Methyl-trans-aconitate + H2O [EC 4.2.1.117]. Catalysed by 2-methylcitrate dehydratase (2-methyl-trans-aconitate forming) (acnD, K20455).
Step 3: Reaction R11264: 2-Methyl-trans-aconitate <=> (Z)-But-2-ene-1,2,3-tricarboxylate [EC 5.3.3.-]. Catalysed by 2-methylaconitate isomerase (prpF, K09788).
  Alternative to steps 2-3: 2-Methylcitrate => (Z)-But-2-ene-1,2,3-tricarboxylate. Reaction R04424: 2-Methylcitrate <=> (Z)-But-2-ene-1,2,3-tricarboxylate + H2O [EC 4.2.1.79]. Catalysed by 2-methylcitrate dehydratase (prpD, K01720).
Step 4: (Z)-But-2-ene-1,2,3-tricarboxylate <=> (2S,3R)-3-Hydroxybutane-1,2,3-tricarboxylate. Reaction R04425: (2S,3R)-3-Hydroxybutane-1,2,3-tricarboxylate <=> (Z)-But-2-ene-1,2,3-tricarboxylate + H2O [EC 4.2.1.99]. Catalysed by aconitate hydratase 2 / 2-methylisocitrate dehydratase (acnB, K01682); aconitate hydratase A / 2-methylisocitrate dehydratase (acnA, K27802).
Step 5: (2S,3R)-3-Hydroxybutane-1,2,3-tricarboxylate <=> Succinate. Reaction R00409: (2S,3R)-3-Hydroxybutane-1,2,3-tricarboxylate <=> Pyruvate + Succinate [EC 4.1.3.30]. Catalysed by isocitrate/methylisocitrate lyase (ICL, aceA, K01637); methylisocitrate lyase (prpB, K03417).
Step 6: Succinate <=> Fumarate. Reaction R02164 (SDHA, SDHB, SDHC, SDHD, sdhA, sdhB, sdhC, sdhD, frdA, frdB, frdC, frdD, SDH4), as in step 11 of reaction sequence 1.
Step 7: Fumarate <=> (S)-Malate. Reaction R01082 (fumA, fumB, fumC), as in step 12 of reaction sequence 1.
Step 8: (S)-Malate => Oxaloacetate. Reaction R00342 (mdh, MDH1, MDH2), as in step 4 of reaction sequence 3. Alternatively: Reaction R00361 (mqo), as in step 10 of reaction sequence 33.

Reaction sequence 35
Step 1: Acetyl-CoA + Oxaloacetate <=> Citrate. Reaction R00351 (CS, prpC, citrate (Re)-synthase), as in step 1 of reaction sequence 27.
Step 2: Citrate => cis-Aconitate. Reaction R01325 (ACO, acnB, acnA), as in step 11 of reaction sequence 6.
Step 3: cis-Aconitate => Isocitrate. Reaction R01900 (ACO, acnB, acnA), as in step 10 of reaction sequence 6.
Step 4: Isocitrate => Glyoxylate. Reaction R00479: Isocitrate <=> Succinate + Glyoxylate [EC 4.1.3.1]. Catalysed by isocitrate/methylisocitrate lyase (ICL, aceA, K01637).
Step 5: Acetyl-CoA + Glyoxylate => (S)-Malate. Reaction R00472: (S)-Malate + CoA <=> Acetyl-CoA + H2O + Glyoxylate [EC 2.3.3.9]. Catalysed by malate synthase (aceB, glcB, K01638). Alternatively: Reaction R00473 (mcl, aceB), as in step 14 of reaction sequence 1. Then: Reaction R10612 (mcl2, aceB), as in step 11 of reaction sequence 4.
Step 6: (S)-Malate <=> Oxaloacetate. Reaction R00342 (mdh, MDH1, MDH2), as in step 4 of reaction sequence 3.

Reaction sequence 36
Step 1: D-Gluconic acid => 2-Dehydro-3-deoxy-D-gluconate. Reaction R01538 (gnaD), as in step 1 of reaction sequence 18.
Step 2: Reaction R08570: 2-Dehydro-3-deoxy-D-gluconate <=> D-Glyceraldehyde + Pyruvate [EC 4.1.2.51, 4.1.2.55]. Catalysed by 2-dehydro-3-deoxy-phosphogluconate/2-dehydro-3-deoxy-6-phosphogalactonate aldolase (kdpgA, K11395); 2-dehydro-3-deoxy-D-gluconate aldolase (kdgA, K18127).
Step 3: New starting compound: D-Galactonate => 2-Dehydro-3-deoxy-D-galactonate. Reaction R03033: D-Galactonate <=> 2-Dehydro-3-deoxy-D-galactonate + H2O [EC 4.2.1.140, 4.2.1.6]. Catalysed by gluconate/galactonate dehydratase (gnaD, K05308).
Step 4: 2-Dehydro-3-deoxy-D-galactonate => D-Glyceraldehyde + Pyruvate. Reaction R10616: 2-Dehydro-3-deoxy-D-galactonate <=> Pyruvate + D-Glyceraldehyde [EC 4.1.2.51, 4.1.2.55]. Catalysed by 2-dehydro-3-deoxy-phosphogluconate/2-dehydro-3-deoxy-6-phosphogalactonate aldolase (kdpgA, K11395); 2-dehydro-3-deoxy-D-gluconate aldolase (kdgA, K18127).
Step 5: D-Glyceraldehyde => D-Glycerate. Reaction R10324: D-Glyceraldehyde + H2O + Acceptor <=> D-Glycerate + Reduced acceptor [EC 1.2.99.8]. Catalysed by glyceraldehyde dehydrogenase large subunit (cutA, K18020); glyceraldehyde dehydrogenase medium subunit (cutB, K18021); glyceraldehyde dehydrogenase small subunit (cutC, K18022). Alternatively: Reaction R10615: D-Glyceraldehyde + NADP+ + H2O <=> D-Glycerate + NADPH + H+ [EC 1.2.1.89]. Catalysed by D-glyceraldehyde dehydrogenase (NADP+) (gadh, K18128). Alternatively: Reaction R08571: D-Glyceraldehyde + H2O + Oxidized ferredoxin <=> D-Glycerate + H+ + Reduced ferredoxin [EC 1.2.7.5]. Catalysed by aldehyde:ferredoxin oxidoreductase (aor, K03738).

Further reactions
  Pyruvate => Acetyl-CoA. Reaction R00209: Pyruvate + CoA + NAD+ <=> Acetyl-CoA + CO2 + NADH + H+ [EC 1.2.1.104]. Catalysed by pyruvate dehydrogenase E1 component subunit alpha (PDHA, pdhA, K00161); pyruvate dehydrogenase E1 component subunit beta (PDHB, pdhB, K00162); pyruvate dehydrogenase E1 component (aceE, K00163); dihydrolipoyl dehydrogenase (DLD, lpd, K00382); pyruvate dehydrogenase E2 component (dihydrolipoyllysine-residue acetyltransferase) (DLAT, aceF, K00627).
  Succinate semialdehyde <=> 4-Hydroxybutanoic acid. Reaction R01644: 4-Hydroxybutanoic acid + NAD+ <=> Succinate semialdehyde + NADH + H+ [EC 1.1.1.61]. Catalysed by 4-hydroxybutyrate dehydrogenase (gbd, K00043); 4-hydroxybutyrate dehydrogenase / sulfolactaldehyde 3-reductase (yihU, K08318); 4-hydroxybutyrate dehydrogenase (4hbD, abfH, K18120).
  4-Hydroxybutanoic acid <=> 4-Hydroxybutyryl-CoA. Reaction R05336: 4-Hydroxybutanoic acid + Acetyl-CoA <=> 4-Hydroxybutyryl-CoA + Acetate [EC 2.8.3.-]. Catalysed by 4-hydroxybutyrate CoA-transferase (cat2, abfT, K18122).
  Crotonoyl-CoA => Butanoyl-CoA. Reaction R01171: Butanoyl-CoA + NAD+ <=> Crotonoyl-CoA + NADH + H+ [EC 1.3.1.44]. Catalysed by enoyl-[acyl-carrier protein] reductase / trans-2-enoyl-CoA reductase (NAD+) (fabV, ter, K00209).
  Butanoyl-CoA => Crotonoyl-CoA. Reaction R01175: Butanoyl-CoA + FAD <=> FADH2 + Crotonoyl-CoA [EC 1.3.3.6, 1.3.8.1, 1.3.8.7, 1.3.99.-]. Catalysed by acyl-CoA oxidase (ACOX1_3, POX1, K00232); butyryl-CoA dehydrogenase (ACADS, bcd, K00248).
  Crotonoyl-CoA => Butanoyl-CoA. Reaction R09738: Butanoyl-CoA + NADP+ <=> Crotonoyl-CoA + NADPH + H+ [EC 1.3.1.86]. Catalysed by crotonyl-CoA reductase (ccrA, K17829).
  (S)-3-Hydroxybutanoyl-CoA <=> Acetoacetyl-CoA. Reaction R01976: (S)-3-Hydroxybutanoyl-CoA + NADP+ <=> Acetoacetyl-CoA + NADPH + H+ [EC 1.1.1.157]. Catalysed by 3-hydroxybutyryl-CoA dehydrogenase (paaH, hbd, K00074).
  D-Glyceraldehyde 3-phosphate => 3-Phospho-D-glycerate. Reaction R01058: D-Glyceraldehyde 3-phosphate + NADP+ + H2O <=> 3-Phospho-D-glycerate + NADPH + H+ [EC 1.2.1.9, 1.2.1.90]. Catalysed by glyceraldehyde-3-phosphate dehydrogenase (NADP+) (gapN, K00131); glyceraldehyde-3-phosphate dehydrogenase [NAD(P)+] (gapN, K18978).
  D-Glyceraldehyde 3-phosphate => 3-Phospho-D-glycerate. Reaction R10860: D-Glyceraldehyde 3-phosphate + NAD+ + H2O <=> 3-Phospho-D-glycerate + NADH + H+ [EC 1.2.1.90]. Catalysed by glyceraldehyde-3-phosphate dehydrogenase [NAD(P)+] (gapN, K18978).
  2-Oxoglutarate => Succinyl-CoA. Reaction R08549: 2-Oxoglutarate + CoA + NAD+ <=> Succinyl-CoA + CO2 + NADH + H+ [EC 1.2.1.105]. Catalysed by 2-oxoglutarate dehydrogenase E1 component (OGDH, sucA, K00164); dihydrolipoyl dehydrogenase (DLD, lpd, K00382); 2-oxoglutarate dehydrogenase E2 component (dihydrolipoamide succinyltransferase) (DLST, sucB, K00658); multifunctional 2-oxoglutarate metabolism enzyme (kgd, K01616).
  Reaction R02740: alpha-D-Glucose 6-phosphate <=> beta-D-Fructose 6-phosphate [EC 5.3.1.9]. Catalysed by glucose-6-phosphate isomerase (GPI, pgi, K01810); glucose-6-phosphate isomerase, archaeal (pgi1, K06859); transaldolase / glucose-6-phosphate isomerase (tal-pgi, K13810); glucose/mannose-6-phosphate isomerase (pgi-pmi, K15916).
  L-Serine => Ammonia + Pyruvate. Reaction R00220: L-Serine <=> Pyruvate + Ammonia [EC 4.3.1.17, 4.3.1.19]. Catalysed by L-serine dehydratase (sdaA, sdaB, K01752); threonine dehydratase (ilvA, tdcB, K01754); L-serine/L-threonine ammonia-lyase (SDS, SDH, K17989).
  Ammonia => Carbamoyl phosphate. Reaction R00149: 2 ATP + Ammonia + CO2 + H2O <=> 2 ADP + Orthophosphate + Carbamoyl phosphate [EC 6.3.4.16]. Catalysed by carbamoyl-phosphate synthase (ammonia) (CPS1, K01948).
  Ammonia => Carbamoyl phosphate. Reaction R00150: ATP + Ammonia + HCO3- <=> ADP + Carbamoyl phosphate + H2O [EC 2.7.2.2]. Catalysed by carbamate kinase (arcC, K00926).
  Formylmethanofuran => Formate. Reaction R08060: Formylmethanofuran + H2O <=> Formate + Methanofuran [EC 1.2.7.12]. Catalysed by formylmethanofuran dehydrogenase subunit A (fwdA, fmdA, K00200); formylmethanofuran dehydrogenase subunit B (fwdB, fmdB, K00201); formylmethanofuran dehydrogenase subunit C (fwdC, fmdC, K00202); formylmethanofuran dehydrogenase subunit D (fwdD, fmdD, K00203); 4Fe-4S ferredoxin (fwdH, K00204); 4Fe-4S ferredoxin (fwdF, fmdF, K00205); 4Fe-4S ferredoxin (fwdG, K11260); formylmethanofuran dehydrogenase subunit E (fwdE, fmdE, K11261).
  Formate => CO2. Reaction R00519: Formate + NAD+ <=> H+ + CO2 + NADH [EC 1.17.1.9]. Catalysed by formate dehydrogenase (FDH, K00122); formate dehydrogenase major subunit (fdoG, fdhF, K00123); formate dehydrogenase iron-sulfur subunit (fdoH, fdsB, K00124); formate dehydrogenase subunit delta (fdsD, K00126); formate dehydrogenase subunit gamma (fdoI, fdsG, K00127); formate dehydrogenase beta subunit (fdwB, K22515).
  Formate => CO2. Reaction R10797: Formate + Coenzyme F420 <=> CO2 + Reduced coenzyme F420 [EC 1.17.98.3]. Catalysed by formate dehydrogenase (coenzyme F420) beta subunit (fdhB, K00125); formate dehydrogenase (coenzyme F420) alpha subunit (fdhA, K22516).
  5,10-Methylenetetrahydromethanopterin => 5,10-Methenyltetrahydromethanopterin. Reaction R08059: 5,10-Methylenetetrahydromethanopterin + NADP+ <=> 5,10-Methenyltetrahydromethanopterin + NADPH [EC 1.5.1.-]. Catalysed by methylene-tetrahydromethanopterin dehydrogenase (mtdB, K10714).
  Links Coenzyme M + 5-Methyl-H4SPT and 2-(Methylthio)ethanesulfonate + Tetrahydrosarcinapterin. Reaction R12291: 5-Methyl-H4SPT + Coenzyme M + 2 Sodium cation(side 1) <=> Tetrahydrosarcinapterin + 2-(Methylthio)ethanesulfonate + 2 Sodium cation(side 2) [EC 7.2.1.4]. Catalysed by tetrahydromethanopterin S-methyltransferase subunit A (mtrA, K00577); tetrahydromethanopterin S-methyltransferase subunit B (mtrB, K00578); tetrahydromethanopterin S-methyltransferase subunit C (mtrC, K00579); tetrahydromethanopterin S-methyltransferase subunit D (mtrD, K00580); tetrahydromethanopterin S-methyltransferase subunit E (mtrE, K00581); tetrahydromethanopterin S-methyltransferase subunit F (mtrF, K00582); tetrahydromethanopterin S-methyltransferase subunit G (mtrG, K00583); tetrahydromethanopterin S-methyltransferase subunit H (mtrH, K00584).
  Dimethylamine => Methylamine. Reaction R01588: Dimethylamine + H2O + Electron-transferring flavoprotein <=> Methylamine + Formaldehyde + Reduced electron-transferring flavoprotein [EC 1.5.8.1]. Catalysed by dimethylamine/trimethylamine dehydrogenase (dmd-tmd, K00317).
  Trimethylamine => Dimethylamine. Reaction R02511: Trimethylamine + H2O + Electron-transferring flavoprotein <=> Dimethylamine + Formaldehyde + Reduced electron-transferring flavoprotein [EC 1.5.8.2]. Catalysed by dimethylamine/trimethylamine dehydrogenase (dmd-tmd, K00317).
  D-Gluconic acid => 6-Phospho-D-gluconate. Reaction R01737: ATP + D-Gluconic acid <=> ADP + 6-Phospho-D-gluconate [EC 2.7.1.12]. Catalysed by gluconokinase (idnK, gntK, K00851); gluconokinase (gntK, K25031).
  Formaldehyde => Formate. Reaction R00527: S-Formylglutathione + H2O <=> Formate + Glutathione [EC 3.1.2.12]. Catalysed by S-formylglutathione hydrolase (frmB, ESD, K01070).
  Formaldehyde => Formate. Reaction R00604: Formaldehyde + NAD+ + H2O <=> Formate + NADH + H+ [EC 1.2.1.46]. Catalysed by glutathione-independent formaldehyde dehydrogenase (fdhA, K00148).
  Formaldehyde => Formate. Reaction R00614: 2 Formaldehyde + H2O <=> Formate + Methanol [EC 1.2.98.1]. Catalysed by formaldehyde dismutase / methanol dehydrogenase (mdo, K17067).
  Formaldehyde => Formate. Reaction R06982: Glutathione + Formaldehyde <=> S-(Hydroxymethyl)glutathione [EC 4.4.1.22]. Catalysed by S-(hydroxymethyl)glutathione synthase (gfa, K03396).
  Formaldehyde => Formate. Reaction R06983: S-(Hydroxymethyl)glutathione + NAD+ <=> S-Formylglutathione + NADH + H+ [EC 1.1.1.284]. Catalysed by S-(hydroxymethyl)glutathione dehydrogenase / alcohol dehydrogenase (frmA, ADH5, K00121).
  Formaldehyde => 5,10-Methylenetetrahydromethanopterin. Reaction R08058: 5,6,7,8-Tetrahydromethanopterin + Formaldehyde <=> 5,10-Methylenetetrahydromethanopterin + H2O [EC 4.2.1.147]. Catalysed by 5,6,7,8-tetrahydromethanopterin hydro-lyase (fae, K10713); bifunctional enzyme Fae/Hps (fae-hps, K13812).
  Methanol => Formaldehyde. Reaction R00608: Methanol + Oxygen <=> Formaldehyde + Hydrogen peroxide [EC 1.1.3.13]. Catalysed by alcohol oxidase (MOX, K17066).
  Formamide => Formate + Ammonia. Reaction R00524: Formamide + H2O <=> Formate + Ammonia [EC 3.5.1.49]. Catalysed by formamidase (fmdA, K01455); formamidase (amiF, K28761).
  Links beta-D-Glucose and D-Glucono-1,5-lactone. Reaction R01520: beta-D-Glucose + NAD+ <=> D-Glucono-1,5-lactone + NADH + H+ [EC 1.1.1.47]. Catalysed by glucose 1-dehydrogenase (gdh, K00034).
  D-Glucono-1,5-lactone => D-Gluconic acid. Reaction R01519: D-Glucono-1,5-lactone + H2O <=> D-Gluconic acid [EC 3.1.1.17]. Catalysed by gluconolactonase (gnl, RGN, K01053).
  Links beta-D-Glucose and D-Glucono-1,5-lactone. Reaction R01521: beta-D-Glucose + NADP+ <=> D-Glucono-1,5-lactone + NADPH + H+ [EC 1.1.1.47]. Catalysed by glucose 1-dehydrogenase (gdh, K00034).
  Reaction R07147: D-Glucose + NADP+ <=> D-Glucono-1,5-lactone + NADPH + H+ [EC 1.1.1.119, 1.1.1.359, 1.1.1.360]. Catalysed by glucose/galactose 1-dehydrogenase (NADP+) (gdh2, gdhA, K18124); aldose 1-dehydrogenase [NAD(P)+] (ssgdh, K18125).

Other orthologs on the map
  pyruvate dehydrogenase (NADP+) (PNO, K21682) [EC 1.2.1.51]
  glucose 1-dehydrogenase (gdh, K22969) [EC 1.1.1.47]
  methylenetetrahydrofolate reductase (NADH) small subunit (metV, K25007)
  ion-translocating oxidoreductase complex subunit C (rnfC2, K25008) [EC 7.-.-.-]

Other compounds on the map
  5,6,7,8-Tetrahydromethanopterin (C01217)

The pathway described above: Carbon metabolism
KEGG reference pathway map01200

Modules
  Serine biosynthesis, glycerate-3P => serine (M00020)
  Cysteine biosynthesis, serine => cysteine (M00021)
  Methanogenesis, methanol => methane (M00356)
  Methanogenesis, acetate => methane (M00357)
  Formaldehyde assimilation, serine pathway (M00346)
  Non-phosphorylative Entner-Doudoroff pathway, gluconate/galactonate => glycerate (M00309)
  Formaldehyde assimilation, xylulose monophosphate pathway (M00344)
  Formaldehyde assimilation, ribulose monophosphate pathway (M00345)
  Dicarboxylate-hydroxybutyrate cycle (M00374)
  Citrate cycle, first carbon oxidation, oxaloacetate => 2-oxoglutarate (M00010)
  Citrate cycle, second carbon oxidation, 2-oxoglutarate => oxaloacetate (M00011)
  Glyoxylate cycle (M00012)
  Glycolysis, core module involving three-carbon compounds (M00002)
  Pentose phosphate pathway (Pentose phosphate cycle) (M00004)
  PRPP biosynthesis, ribose-5P => PRPP (M00005)
  Pentose phosphate pathway, oxidative phase, glucose-6P => ribulose-5P (M00006)
  Glycolysis (Embden-Meyerhof pathway), glucose => pyruvate (M00001)
  Hydroxypropionate-hydroxybutylate cycle (M00375)
  Reductive acetyl-CoA pathway (Wood-Ljungdahl pathway) (M00377)
  Pentose phosphate pathway, non-oxidative phase, fructose-6P => ribose-5P (M00007)
  Entner-Doudoroff pathway, glucose-6P => glyceraldehyde-3P + pyruvate (M00008)
  Citrate cycle (TCA cycle, Krebs cycle) (M00009)
  Malonate semialdehyde pathway, propanoyl-CoA => acetyl-CoA (M00013)
  Ethylmalonyl pathway (M00373)
  3-Hydroxypropionate bi-cycle (M00376)
  C4-dicarboxylic acid cycle, phosphoenolpyruvate carboxykinase type (M00170)
  C4-dicarboxylic acid cycle, NAD - malic enzyme type (M00171)
  C4-dicarboxylic acid cycle, NADP - malic enzyme type (M00172)
  Methylaspartate cycle (M00740)
  Propanoyl-CoA metabolism, propanoyl-CoA => succinyl-CoA (M00741)
  Reductive citrate cycle (Arnon-Buchanan cycle) (M00173)
  Incomplete reductive citrate cycle, acetyl-CoA => oxoglutarate (M00620)
  Glycine cleavage system (M00621)
  Semi-phosphorylative Entner-Doudoroff pathway, gluconate/galactonate => glycerate-3P (M00633)
  Acetyl-CoA pathway, CO2 => acetyl-CoA (M00422)
  Photorespiration (M00532)
  Methanogenesis, methylamine/dimethylamine/trimethylamine => methane (M00563)
  Methanogenesis, CO2 => methane (M00567)
  Phosphate acetyltransferase-acetate kinase pathway, acetyl-CoA => acetate (M00579)
  Pentose phosphate pathway, archaea, fructose-6P => ribose-5P (M00580)
  Methane oxidation, methanotroph, methane => formaldehyde (M00174)
  CAM (Crassulacean acid metabolism), dark (M00168)
  Pyruvate oxidation, pyruvate => acetyl-CoA (M00307)
  Semi-phosphorylative Entner-Doudoroff pathway, gluconate => glycerate-3P (M00308)
  Reductive pentose phosphate cycle (Calvin cycle) (M00165)
  CAM (Crassulacean acid metabolism), light (M00169)
  Methylcitrate cycle (M00982)
